L-arginine biosynthesis in Afipia carboxidovorans (strain ATCC 49405 / DSM 1227 / KCTC 32145 / OM5) (Oligotropha carboxidovorans)

Class: Amino-acid biosynthesis

Sub-pathway: L-arginine from L-ornithine and carbamoyl phosphate
Step 2 of 3: Argininosuccinate synthase, gene argG (OCAR_4294), UniProt B6JAT0, EC 6.3.4.5
  L-citrulline + L-aspartate + ATP = 2-(N(omega)-L-arginino)succinate + AMP + diphosphate + H(+) [RHEA:10932]
  Location: Cytoplasm
  Evidence for the pathway: by sequence model

Sub-pathway: N(2)-acetyl-L-ornithine from L-glutamate
Step 2 of 4: Acetylglutamate kinase, gene argB (OCAR_7533), UniProt B6JJP1, EC 2.7.2.8
  N-acetyl-L-glutamate + ATP = N-acetyl-L-glutamyl 5-phosphate + ADP [RHEA:14629]
  Location: Cytoplasm
  Function: Catalyzes the ATP-dependent phosphorylation of N-acetyl-L-glutamate.
  Evidence for the pathway: by sequence model
Step 3 of 4: N-acetyl-gamma-glutamyl-phosphate reductase, gene argC (OCAR_6010), UniProt B6JHG4, EC 1.2.1.38
  N-acetyl-L-glutamate 5-semialdehyde + phosphate + NADP(+) = N-acetyl-L-glutamyl 5-phosphate + NADPH + H(+) [RHEA:21588]
  Location: Cytoplasm
  Function: Catalyzes the NADPH-dependent reduction of N-acetyl-5-glutamyl phosphate to yield N-acetyl-L-glutamate 5-semialdehyde.
  Evidence for the pathway: by sequence model
